Organism: Homo sapiens
General function: Involved in GTPase activity
Specific function: Guanine nucleotide-binding proteins (G proteins) are involved as a modulator or transducer in various transmembrane signaling systems. The beta and gamma chains are required for the GTPase activity, for replacement of GDP by GTP, and for G protein- effector interaction
Domains: WD40 (PF00400)

## Associated metabolites
Guanosine triphosphate; Guanosine diphosphate; Guanosine monophosphate

## References
PMID 15489334, PMID 11230166, PMID 9606987

Protein: Guanine nucleotide-binding protein subunit beta-5 (gene GNB5, UniProt O14775, HMDBP08402, locus 15q21.2); also called Gbeta5, Transducin beta chain 5